Melaninsynthesispathwayscomparedinvertebratesand insects
Evolution of albinism in cave planthoppers by a convergent defect in the first step of melanin biosynthesis. Helena Bilandžija, et al. Evol Dev. 2012 Mar-Apr;14(2):196-203. PMC6169799, F1

Melaninsynthesispathwayscomparedinvertebratesand insects. (A) The generalized vertebrate melanin synthesis pathway emphasizing the early steps in which tyrosinase successively converts L-tyrosine to L-DOPA and DOPAquinone and subsequent reactions produce eumelanin. (B) A simplified insect melanin synthesis pathway in which TH converts L-tyrosine to L-DOPA and two subsequent branches in which PO is involved in the conversion of L-DOPA to produce DOPA-melanin and DDC is involved in the conversion of L-DOPA to dopamine to produce dopamine-melanin, both through a series of reactions. Enzymes are shown in blue. Enzyme inhibitors are shown in red. Red Xs illustrate the defective steps in the cavefish and planthopper pathways. Abbreviations are explained in the text. Multiple arrows are not representative of the number of steps in the pathways. The consensus insect melanin synthesis pathway (B) is drawn according to .
